RHEA:62644: (5Z,8Z)-eicosadienoate + O2 = (5S)-hydroperoxy-(6E,8Z)-eicosadienoate

Participants:
- (5Z,8Z)-eicosadienoate [(5Z,8Z)-icosadienoate(1−)]: CHEBI:145835; formula C20H35O2, charge -1; SMILES CCCCCCCCCCC/C=C\C/C=C\CCCC(=O)[O-]
- O2 [dioxygen]: CHEBI:15379; formula O2, charge 0; SMILES O=O
- (5S)-hydroperoxy-(6E,8Z)-eicosadienoate [(5S)-hydroperoxy-(6E,8Z)-icosadienoate(1−)]: CHEBI:145836; formula C20H35O4, charge -1; SMILES CCCCCCCCCCC/C=C\C=C\[C@H](CCCC(=O)[O-])OO
Reaction SMILES (left to right): CCCCCCCCCCC/C=C\C/C=C\CCCC(=O)[O-].O=O>>CCCCCCCCCCC/C=C\C=C\[C@H](CCCC(=O)[O-])OO
Status: approved, chemically balanced.

Enzymes curated in Swiss-Prot (4 proteins, 4 organisms):
- Homo sapiens (Human): ALOX5, Polyunsaturated fatty acid 5-lipoxygenase (P09917; curator inference; PMID:8631361)
- Mesocricetus auratus (Golden hamster): ALOX5, Polyunsaturated fatty acid 5-lipoxygenase (P51399; by similarity)
- Mus musculus (Mouse): Alox5, Polyunsaturated fatty acid 5-lipoxygenase (P48999; by similarity)
- Rattus norvegicus (Rat): Alox5, Polyunsaturated fatty acid 5-lipoxygenase (P12527; by similarity)

Literature: PMID:8631361
